Organism: Schizosaccharomyces pombe
Source: Gene Ontology annotations (PomBase)

Activated targets (1):
- hsp90 (SPAC926.04c), Hsp90 chaperone: target of ATPase activator activity, direct assay, PMID 23664927

Protein: aha1
Regulator gene: SPBC1711.08, chaperone activator Aha1
